MNXR166522: quinoprotein inositol dehydrogenase

Reaction: scyllo-inosose + H(+) + pyrroloquinoline quinol = myo-inositol + pyrroloquinoline quinone
Mass and charge balanced.
EC numbers: 1.1.5.n1 (quinoprotein inositol dehydrogenase)

The same reaction in each source database:
- Rhea 27962: pyrroloquinoline quinone + myo-inositol = pyrroloquinoline quinol + scyllo-inosose + H(+)
